Pathway figure: Schematic diagram summary of ARHGDIA effects on tumor progression in human gliomas
Paper: Downregulation of ARHGDIA contributes to human glioma progression through activation of Rho GTPase signaling pathway. Weiliang Lu, et al. Tumour Biol. 2016 Dec;37(12):15783-15793. PMC5250662, F7
Automatic matches of the figure's words to Homo sapiens gene names (unchecked): AKT2, ARHGDIA, AKT1, AKT3

Caption: Schematic diagram summary of ARHGDIA effects on tumor progression in human gliomas. Under normal physiological conditions, ARHGDIA inhibits activation of Rho proteins by maintaining the GDP-bound Rho proteins in cytosol (a). When ARHGDIA protein is downregulated in glioma, the GTP-form Rho GTPases are activated (b) and subsequently Akt phosphorylaton is elevated, which promotes cell proliferation, cell cycle, and cell migration
